MNXR198339: 4-nitrocatechol monooxygenase

Reaction: nitrite (MNXM107) + Hydroxybenzoquinone (MNXM1364739) + NAD(+) (MNXM8) + H2O (WATER) = NADH (MNXM10) + 4-nitrocatechol (MNXM1982) + O2 (MNXM735438)
Mass and charge balanced.
Compounds:
- nitrite (MNXM107; chebi:16301), NO2, charge -1, SMILES O=N[O-]
- Hydroxybenzoquinone (MNXM1364739; seedM:cpd04378), C6H3O3, charge -1, SMILES O=C1C=CC(=O)C(=O)[CH-]1
- NAD(+) (MNXM8; chebi:57540), C21H26N7O14P2, charge -1, SMILES NC(=O)C1=CC=C[N+]([C@@H]2O[C@H](COP(=O)([O-])OP(=O)([O-])OC[C@H]3O[C@@H](N4C=NC5=C4N=CN=C5N)[C@H](O)[C@@H]3O)[C@@H](O)[C@H]2O)=C1
- H2O (WATER; mnx:WATER), H2O, charge 0, SMILES [H]O[H]
- NADH (MNXM10; chebi:57945), C21H27N7O14P2, charge -2, SMILES NC(=O)C1=CN([C@@H]2O[C@H](COP(=O)([O-])OP(=O)([O-])OC[C@H]3O[C@@H](N4C=NC5=C4N=CN=C5N)[C@H](O)[C@@H]3O)[C@@H](O)[C@H]2O)C=CC1
- 4-nitrocatechol (MNXM1982; chebi:57730), C6H4NO4, charge -1, SMILES O=[N+]([O-])C1=CC=C([O-])C(O)=C1
- O2 (MNXM735438; chebi:15379), O2, charge 0, SMILES O=O

The same reaction in each source database:
- ModelSEED rxn37099 (4-nitrocatechol monooxygenase; RXN-11965.c.metaexp.NAD_NADH): NADH + O2 + 4-Nitrocatechol = H2O + NAD + Nitrite + Hydroxybenzoquinone
